Pathway figure: Molecular and genetic regulation of shoot branching
Paper: The molecular and genetic regulation of shoot branching. Zhiwei Luo, et al. Plant Physiol. 2021 Nov;187(3):1033-1044. PMC8566252, F1
Automatic matches of the figure's words to Homo sapiens gene names (unchecked): ABCA2

Caption: Interacting regulatory pathways for axillary meristem initiation at the boundary between shoot and leaf primordium. The photograph shows a longitudinal section of a petunia SAM and leaf primordium (scale bar is 50 µm). The inserted box denotes the region where the axillary meristem initiates. The expanded box shows the proposed regulatory networks. STM, a meristematic marker, promotes axillary meristem initiation through CK and the WUS-CLVs pathway. STM is regulated by both LAS/MOC1 through the REV-DRN/DRNL pathway and RAXs through CUCs and/or the DA1 pathway. These two pathways are interconnected by CUCs. LAS is degraded by the APC/C complex that involves GA signaling, while RAX1 is able to interact with a number of TFs such as EXB, LFY, and LOF. The arrows and blunt lines represent positive and negative regulation, respectively.
